DDAH1: innate immunity interactions
Curated in InnateDB. Organism: Homo sapiens.

- DDAH1 interacts with ELAVL1 (physical association; DDAH1 rna). anti bait coimmunoprecipitation, epithelial cell, cervical cancer cell line, PMID 19322201